Kinetic measurements of one enzymatic reaction
Bacillus subtilis: enzyme, thiO (O31616). Source: Glycine oxidase from Bacillus subtilis: role of histidine 244 and methionine 261 (PMID 17573175).
  - forward direction

Reaction: Acetate + Glycine oxidase <-> Enzyme-ligand complex (SABIO-RK)